Photochemical strategy for pyrazole to imidazole conversion
A photochemical strategy for pyrazole to imidazole conversion. Youhao Wei, et al. Chem Sci. 2026 May 21;17(26). PMC13213477, S1

(A) Pyrazole and imidazole are two relevant N-heteroaromatics, but their N-atom dispositions provide key chemical difference. (B) Examples of pyrazole and imidazole conversions leading to improved bioactive molecules. (C) Previous permutation work on other azoles features mechanistically distinct pathways and intermediates. (D) This works demonstrates a direct pyrazole and imidazole conversion that can be applied to pyrazolo[1,5-a]azines
